# alpha,alpha-trehalose-6-phosphate phosphoglucohydrolase
KEGG reaction R00837

Equation:
H2O + alpha,alpha'-Trehalose 6-phosphate <=> D-Glucose + D-Glucose 6-phosphate

Compounds:
* H2O (C00001, H2O)
* D-Glucose (C00031, C6H12O6)
* D-Glucose 6-phosphate (C00092, C6H13O9P)
* alpha,alpha'-Trehalose 6-phosphate (C00689, C12H23O14P)

Substrate-product pairs:
* D-Glucose / alpha,alpha'-Trehalose 6-phosphate (RC00049)
* D-Glucose 6-phosphate / alpha,alpha'-Trehalose 6-phosphate (RC00049)

Pathways:
* Starch and sucrose metabolism (map00500)
* Metabolic pathways (map01100)

Enzymes:
* maltose-6'-phosphate glucosidase (EC 3.2.1.122)
* alpha,alpha-phosphotrehalase (EC 3.2.1.93)

Orthologs:
* trehalose-6-phosphate hydrolase (treC, K01226): E. coli treC
* maltose-6'-phosphate glucosidase (glvA, K01232)

Comment:
* Same as: R06113

Cross-references:
* RHEA: 23011
